Caption: The RAS pathway orchestrates cellular metabolism. This diagram depicts metabolic pathways that are altered in RAS-driven cancers.
Paper: RAS: Striking at the Core of the Oncogenic Circuitry. Ryan C. Gimple, et al. Front Oncol. 2019;9:965. PMC6798062, F4
Pathway figure: The RAS pathway orchestrates cellular metabolism
